Olfr38 (MGI:MGI:1313140)
GO-CAM causal activity model. Organism: Mus musculus.

Annotated activities:
- Or2f1b acts causally upstream of or within G protein-coupled receptor signaling pathway [sequence alignment: PMID 14611657]
- Or2f1b acts causally upstream of or within sensory perception of smell [sequence alignment: PMID 14611657]
- Or2f1b has olfactory receptor activity [sequence alignment: PMID 14611657]
Other statements:
- Or2f1b (located in membrane) [sequence alignment: PMID 14611657]